Organism: Homo sapiens

Complexes listed under this subunit:
[this subunit] x2 [PDB; PDB:3mdt, PDB:3mdv, PDB:3mdr]

Subunit: CYP46A1